Recon3D: Transport, extracellular (part 10 of 15)
Organism: Homo sapiens
2651 reactions and 291 genes.

1509. Transport of Galactitol
   Galactitol [cytosol] <-> Galactitol [extracellular space]

1510. Transport of Glycerol-2-Phosphate
   Glycerol 2-phosphate [cytosol] + 2 H+ [cytosol] <-> Glycerol 2-phosphate [extracellular space] + 2 H+ [extracellular space]

1511. Glycolate transport via diffusion
   Glycolate [extracellular space] <-> Glycolate [cytosol]

1512. Transport of N-Formimidoyl-L-Glutamate
   N-Formimidoyl-L-glutamate [cytosol] <-> N-Formimidoyl-L-glutamate [extracellular space]

1513. Transport of Hexadecanediocacid by FATP
   ATP [cytosol] + H2O [cytosol] + Hexadecanediocacid [cytosol] -> ADP [cytosol] + H+ [cytosol] + Hexadecanediocacid [extracellular space] + Phosphate [cytosol]

1514. Transport of Hexadecanediocacid by Diffusion
   Hexadecanediocacid [cytosol] <-> Hexadecanediocacid [extracellular space]

1515. Transport of Homogentisate
   Homogentisate [cytosol] <-> Homogentisate [extracellular space]

1516. Transport of Homocitrulline
   Homocitrulline [cytosol] <-> Homocitrulline [extracellular space]

1517. Transport of W-Carboxy Leukotriene B4, Active Transport
   ATP [cytosol] + H2O [cytosol] + W-carboxy leukotriene B4 [cytosol] -> ADP [cytosol] + H+ [cytosol] + W-carboxy leukotriene B4 [extracellular space] + Phosphate [cytosol]

1518. Transport of Phenylacetylglycine, Extracellular
   Phenylacetylglycine [cytosol] <-> Phenylacetylglycine [extracellular space]

1519. Transport of Estriol
   ATP [cytosol] + Estriol c [cytosol] + H2O [cytosol] -> ADP [cytosol] + Estriol c [extracellular space] + H+ [cytosol] + Phosphate [cytosol]

1520. HMR 9176
   Estriol c [cytosol] <-> Estriol c [extracellular space]

1521. Transport of W-Hydroxyl Leukotriene B4, Intracellular Transport
   ATP [endoplasmic reticulum] + H2O [endoplasmic reticulum] + W-hydroxyl leukotriene B4 [endoplasmic reticulum] -> ADP [endoplasmic reticulum] + H+ [endoplasmic reticulum] + W-hydroxyl leukotriene B4 [cytosol] + Phosphate [endoplasmic reticulum]

1522. Transport of W-Hydroxyl Leukotriene B4, Active Transport
   ATP [cytosol] + H2O [cytosol] + W-hydroxyl leukotriene B4 [cytosol] -> ADP [cytosol] + H+ [cytosol] + W-hydroxyl leukotriene B4 [extracellular space] + Phosphate [cytosol]

1523. Transport of L-Pipecolic Acid by Sodium Symport, Extracellular
   L-pipecolic acid; piperidine-2-carboxylic acid [cytosol] + Sodium [cytosol] <-> L-pipecolic acid; piperidine-2-carboxylic acid [extracellular space] + Sodium [extracellular space]

1524. Transport of Lathosterol, Energy Dependant
   ATP [cytosol] + H2O [cytosol] + 5alpha-Cholest-7-en-3beta-ol [cytosol] -> ADP [cytosol] + H+ [cytosol] + 5alpha-Cholest-7-en-3beta-ol [extracellular space] + Phosphate [cytosol]

1525. Transport of Lathosterol, Diffusion
   5alpha-Cholest-7-en-3beta-ol [cytosol] <-> 5alpha-Cholest-7-en-3beta-ol [extracellular space]

1526. Transport of N- (Omega)-Hydroxyarginine, Diffusion
   N-(omega)-Hydroxyarginine [cytosol] <-> N-(omega)-Hydroxyarginine [extracellular space]

1527. Transport of Tetradecenoate (N-C14:1), Diffusion
   Tetradecenoate (n-C14:1) [cytosol] <-> Tetradecenoate (n-C14:1) [extracellular space]

1528. Transport of O-Phospho-L-Serine, Diffusion
   O-Phospho-L-serine [cytosol] <-> O-Phospho-L-serine [extracellular space]

1529. Transport of Cis-5, 8-Tetradecadienoic Acid, Active Transport
   ATP [cytosol] + H2O [cytosol] + Cia-5,8, Tetradecadienoic Acid [cytosol] -> ADP [cytosol] + H+ [cytosol] + Phosphate [cytosol] + Cia-5,8, Tetradecadienoic Acid [extracellular space]

1530. Transport of Cis-5, 8-Tetradecadienoic Acid, Diffusion
   Cia-5,8, Tetradecadienoic Acid [cytosol] <-> Cia-5,8, Tetradecadienoic Acid [extracellular space]

1531. Transport of Thromboxane B2
   ATP [cytosol] + H2O [cytosol] + Thromboxane B2 cytosol [cytosol] -> ADP [cytosol] + H+ [cytosol] + Phosphate [cytosol] + Thromboxane B2 cytosol [extracellular space]

1532. Secretion of Phenylacetylglycine
   Phenylacetylglycine [cytosol] -> Phenylacetylglycine [extracellular space]

1533. Transport of Acetyl Homoserine, Extracellular
   Acetylhomoserine [cytosol] <-> Acetylhomoserine [extracellular space]

1534. P-Cresol Uptake into the Liver
   P-Cresol [extracellular space] -> P-Cresol [cytosol]

1535. Transport of 16Alpha-Hydroxyestrone
   16alpha-Hydroxyestrone [cytosol] <-> 16alpha-Hydroxyestrone [extracellular space]

1536. Transport of Maltotetraose, Reversible
   Maltotetraose [extracellular space] <-> Maltotetraose [cytosol]

1537. Transport of AlaGlyLys, Extracellular
   Alanyl-Glycyl-Lysine [extracellular space] + H+ [extracellular space] <-> Alanyl-Glycyl-Lysine [cytosol] + H+ [cytosol]
   Genes: SLC15A1 or SLC15A2

1538. Transport of AlaLysThr, Extracellular
   Alanyl-Lysine-Threonine [extracellular space] + H+ [extracellular space] <-> Alanyl-Lysine-Threonine [cytosol] + H+ [cytosol]
   Genes: SLC15A1 or SLC15A2

1539. Transport of ArgAlaAla, Extracellular
   Arginyl-Alanyl-Alanine [extracellular space] + H+ [extracellular space] <-> Arginyl-Alanyl-Alanine [cytosol] + H+ [cytosol]
   Genes: SLC15A1 or SLC15A2

1540. Transport of ArgAlaPhe, Extracellular
   Arginyl-Alanine-Phenylalanine [extracellular space] + H+ [extracellular space] <-> Arginyl-Alanine-Phenylalanine [cytosol] + H+ [cytosol]
   Genes: SLC15A1 or SLC15A2

1541. Transport of ArgAlaThr, Extracellular
   Arginyl-Alanyl-Threonine [extracellular space] + H+ [extracellular space] <-> Arginyl-Alanyl-Threonine [cytosol] + H+ [cytosol]
   Genes: SLC15A1 or SLC15A2

1542. Transport of ArgArg, Extracellular
   Arginyl-Arginine [extracellular space] + H+ [extracellular space] <-> Arginyl-Arginine [cytosol] + H+ [cytosol]
   Genes: SLC15A1 or SLC15A2

1543. Transport of ArgArgLys, Extracellular
   Arginyl-Arginyl-Lysine [extracellular space] + H+ [extracellular space] <-> Arginyl-Arginyl-Lysine [cytosol] + H+ [cytosol]
   Genes: SLC15A1 or SLC15A2

1544. Transport of ArgArgMet, Extracellular
   Arginyl-Arginyl-Metheonine [extracellular space] + H+ [extracellular space] <-> Arginyl-Arginyl-Metheonine [cytosol] + H+ [cytosol]
   Genes: SLC15A1 or SLC15A2

1545. Transport of ArgCysSer, Extracellular
   Arginyl-Cystinyl-Serine [extracellular space] + H+ [extracellular space] <-> Arginyl-Cystinyl-Serine [cytosol] + H+ [cytosol]
   Genes: SLC15A1 or SLC15A2

1546. Transport of ArgGluPro, Extracellular
   Arginyl-Glutamyl-Proline [extracellular space] + H+ [extracellular space] <-> Arginyl-Glutamyl-Proline [cytosol] + H+ [cytosol]
   Genes: SLC15A1 or SLC15A2

1547. Transport of ArgHisThr, Extracellular
   Arginyl-Histidyl-Threonine [extracellular space] + H+ [extracellular space] <-> Arginyl-Histidyl-Threonine [cytosol] + H+ [cytosol]
   Genes: SLC15A1 or SLC15A2

1548. Transport of ArgProMet, Extracellular
   Arginyl-Prolyl-Methionine [extracellular space] + H+ [extracellular space] <-> Arginyl-Prolyl-Methionine [cytosol] + H+ [cytosol]
   Genes: SLC15A1 or SLC15A2

1549. Transport of ArgProThr, Extracellular
   Arginyl-Prolyl-Threonine [extracellular space] + H+ [extracellular space] <-> Arginyl-Prolyl-Threonine [cytosol] + H+ [cytosol]
   Genes: SLC15A1 or SLC15A2

1550. Transport of GlnProGlu, Extracellular
   Glutaminyl-Prolyl-Glutamate [extracellular space] + H+ [extracellular space] <-> Glutaminyl-Prolyl-Glutamate [cytosol] + H+ [cytosol]
   Genes: SLC15A1 or SLC15A2

1551. Transport of GlnTrpGlu, Extracellular
   Glutaminyl-Tryptophanyl-Glutamate [extracellular space] + H+ [extracellular space] <-> Glutaminyl-Tryptophanyl-Glutamate [cytosol] + H+ [cytosol]
   Genes: SLC15A1 or SLC15A2

1552. Transport of GlntyrLeu, Extracellular
   Glutaminyl-Tyrosyl-Leucine [extracellular space] + H+ [extracellular space] <-> Glutaminyl-Tyrosyl-Leucine [cytosol] + H+ [cytosol]
   Genes: SLC15A1 or SLC15A2

1553. Transport of GluArgLeu, Extracellular
   Glutaminyl-Arginyl-Leucine [extracellular space] + H+ [extracellular space] <-> Glutaminyl-Arginyl-Leucine [cytosol] + H+ [cytosol]
   Genes: SLC15A1 or SLC15A2

1554. Transport of GluAsnLeu, Extracellular
   Glutaminyl-Asparaginyl-Leucine [extracellular space] + H+ [extracellular space] <-> Glutaminyl-Asparaginyl-Leucine [cytosol] + H+ [cytosol]
   Genes: SLC15A1 or SLC15A2

1555. Transport of GluGlu, Extracellular
   Glutamyl-Glutamate [extracellular space] + H+ [extracellular space] <-> Glutamyl-Glutamate [cytosol] + H+ [cytosol]
   Genes: SLC15A1 or SLC15A2

1556. Transport of GluIleLys, Extracellular
   Glutamyl-Isoleucyl-Lysine [extracellular space] + H+ [extracellular space] <-> Glutamyl-Isoleucyl-Lysine [cytosol] + H+ [cytosol]
   Genes: SLC15A1 or SLC15A2

1557. Transport of GluMet, Extracellular
   Glutamyl-Methionine [extracellular space] + H+ [extracellular space] <-> Glutamyl-Methionine [cytosol] + H+ [cytosol]
   Genes: SLC15A1 or SLC15A2

1558. Transport of GluMetHis, Extracellular
   Glutamyl-Methioninyl-Histidine [extracellular space] + H+ [extracellular space] <-> Glutamyl-Methioninyl-Histidine [cytosol] + H+ [cytosol]
   Genes: SLC15A1 or SLC15A2

1559. Transport of AsnAsnArg, Extracellular
   Asparaginyl-Asparaginyl-Arginine [extracellular space] + H+ [extracellular space] <-> Asparaginyl-Asparaginyl-Arginine [cytosol] + H+ [cytosol]
   Genes: SLC15A1 or SLC15A2

1560. Transport of AspAlaArg, Extracellular
   Asparaginyl-Alanyl-Arginine [extracellular space] + H+ [extracellular space] <-> Asparaginyl-Alanyl-Arginine [cytosol] + H+ [cytosol]
   Genes: SLC15A1 or SLC15A2

1561. Transport of AspAsnGlu, Extracellular
   Aspartyl-Asparaginyl-Glutamate [extracellular space] + H+ [extracellular space] <-> Aspartyl-Asparaginyl-Glutamate [cytosol] + H+ [cytosol]
   Genes: SLC15A1 or SLC15A2

1562. Transport of AspGluPro, Extracellular
   Aspartyl-Glutamyl-Proline [extracellular space] + H+ [extracellular space] <-> Aspartyl-Glutamyl-Proline [cytosol] + H+ [cytosol]
   Genes: SLC15A1 or SLC15A2

1563. Transport of AspGluTrp, Extracellular
   Aspartyl-Glutamyl-Tryptophan [extracellular space] + H+ [extracellular space] <-> Aspartyl-Glutamyl-Tryptophan [cytosol] + H+ [cytosol]
   Genes: SLC15A1 or SLC15A2

1564. Transport of AspHisCys, Extracellular
   Aspartyl-Histidyl-Cysteine [extracellular space] + H+ [extracellular space] <-> Aspartyl-Histidyl-Cysteine [cytosol] + H+ [cytosol]
   Genes: SLC15A1 or SLC15A2

1565. Transport of AspHisPro, Extracellular
   Aspartyl-Histidyl-Proline [extracellular space] + H+ [extracellular space] <-> Aspartyl-Histidyl-Proline [cytosol] + H+ [cytosol]
   Genes: SLC15A1 or SLC15A2

1566. Transport of AspLysGlu, Extracellular
   Aspartyl-Lysyl-Glutamate [extracellular space] + H+ [extracellular space] <-> Aspartyl-Lysyl-Glutamate [cytosol] + H+ [cytosol]
   Genes: SLC15A1 or SLC15A2

1567. Transport of AspLysHis, Extracellular
   Aspartyl-Lysyl-Histidine [extracellular space] + H+ [extracellular space] <-> Aspartyl-Lysyl-Histidine [cytosol] + H+ [cytosol]
   Genes: SLC15A1 or SLC15A2

1568. Transport of GluThrLys, Extracellular
   Glutamyl-Threonyl-Lysine [extracellular space] + H+ [extracellular space] <-> Glutamyl-Threonyl-Lysine [cytosol] + H+ [cytosol]
   Genes: SLC15A1 or SLC15A2

1569. Transport of GlyValHis, Extracellular
   Glycyl-Valyl-Histidine [extracellular space] + H+ [extracellular space] <-> Glycyl-Valyl-Histidine [cytosol] + H+ [cytosol]
   Genes: SLC15A1 or SLC15A2

1570. Transport of HisAsp, Extracellular
   H+ [extracellular space] + Histidyl-Aspartate [extracellular space] <-> H+ [cytosol] + Histidyl-Aspartate [cytosol]
   Genes: SLC15A1 or SLC15A2

1571. Transport of HisGlnAla, Extracellular
   H+ [extracellular space] + Histidyl-Glutaminyl-Alanine [extracellular space] <-> H+ [cytosol] + Histidyl-Glutaminyl-Alanine [cytosol]
   Genes: SLC15A1 or SLC15A2

1572. Transport of HisGlyLys, Extracellular
   H+ [extracellular space] + Histidyl-Lysyl-Lysine [extracellular space] <-> H+ [cytosol] + Histidyl-Lysyl-Lysine [cytosol]
   Genes: SLC15A1 or SLC15A2

1573. Transport of HisLysAla, Extracellular
   H+ [extracellular space] + Histidyl-Lysyl-Alanine [extracellular space] <-> H+ [cytosol] + Histidyl-Lysyl-Alanine [cytosol]
   Genes: SLC15A1 or SLC15A2

1574. Transport of HisLysIle, Extracellular
   H+ [extracellular space] + Histidyl-Lysyl-Isoleucine [extracellular space] <-> H+ [cytosol] + Histidyl-Lysyl-Isoleucine [cytosol]
   Genes: SLC15A1 or SLC15A2

1575. Transport of AspMetAsp, Extracellular
   Aspartyl-Methionyl-Aspartate [extracellular space] + H+ [extracellular space] <-> Aspartyl-Methionyl-Aspartate [cytosol] + H+ [cytosol]
   Genes: SLC15A1 or SLC15A2

1576. Transport of AspProLys, Extracellular
   Aspartyl-Prolyl-Lysine [extracellular space] + H+ [extracellular space] <-> Aspartyl-Prolyl-Lysine [cytosol] + H+ [cytosol]
   Genes: SLC15A1 or SLC15A2

1577. Transport of AspValAsn, Extracellular
   Aspartyl-Valyl-Asparagine [extracellular space] + H+ [extracellular space] <-> Aspartyl-Valyl-Asparagine [cytosol] + H+ [cytosol]
   Genes: SLC15A1 or SLC15A2

1578. Transport of CysAsnMet, Extracellular
   Cystyl-Asparaginyl-Methionine [extracellular space] + H+ [extracellular space] <-> Cystyl-Asparaginyl-Methionine [cytosol] + H+ [cytosol]
   Genes: SLC15A1 or SLC15A2

1579. Transport of HisLysVal, Extracellular
   H+ [extracellular space] + Histidyl-Lysyl-Valine [extracellular space] <-> H+ [cytosol] + Histidyl-Lysyl-Valine [cytosol]
   Genes: SLC15A1 or SLC15A2

1580. Transport of HisMet, Extracellular
   H+ [extracellular space] + Histidyl-Methionine [extracellular space] <-> H+ [cytosol] + Histidyl-Methionine [cytosol]
   Genes: SLC15A1 or SLC15A2

1581. Transport of CysAspPhe, Extracellular
   Cystyl-Aspartyl-Phenylalanine [extracellular space] + H+ [extracellular space] <-> Cystyl-Aspartyl-Phenylalanine [cytosol] + H+ [cytosol]
   Genes: SLC15A1 or SLC15A2

1582. Transport of CysGluHis, Extracellular
   Cystyl-Glutamyl-Histidine [extracellular space] + H+ [extracellular space] <-> Cystyl-Glutamyl-Histidine [cytosol] + H+ [cytosol]
   Genes: SLC15A1 or SLC15A2

1583. Transport of CysGluTrp, Extracellular
   Cystyl-Glutamyl-Tryptophan [extracellular space] + H+ [extracellular space] <-> Cystyl-Glutamyl-Tryptophan [cytosol] + H+ [cytosol]
   Genes: SLC15A1 or SLC15A2

1584. Transport of CysLeuThr, Extracellular
   Cystyl-Leucyl-Threonine [extracellular space] + H+ [extracellular space] <-> Cystyl-Leucyl-Threonine [cytosol] + H+ [cytosol]
   Genes: SLC15A1 or SLC15A2

1585. Transport of CysSerMet, Extracellular
   Cystyl-Seryl-Methionine [extracellular space] + H+ [extracellular space] <-> Cystyl-Seryl-Methionine [cytosol] + H+ [cytosol]
   Genes: SLC15A1 or SLC15A2

1586. Transport of IleAsnHis, Extracellular
   H+ [extracellular space] + Isoleucyl-Asparaginyl-Histidine [extracellular space] <-> H+ [cytosol] + Isoleucyl-Asparaginyl-Histidine [cytosol]
   Genes: SLC15A1 or SLC15A2

1587. Transport of IleGlyArg, Extracellular
   H+ [extracellular space] + Isolecyl-Glycyl-Arginine [extracellular space] <-> H+ [cytosol] + Isolecyl-Glycyl-Arginine [cytosol]
   Genes: SLC15A1 or SLC15A2

1588. Transport of IleProLys, Extracellular
   H+ [extracellular space] + Isolecyl-Prolyl-Lysine [extracellular space] <-> H+ [cytosol] + Isolecyl-Prolyl-Lysine [cytosol]
   Genes: SLC15A1 or SLC15A2

1589. Transport of IleSerArg, Extracellular
   H+ [extracellular space] + Isolecyl-Seryl-Arginine [extracellular space] <-> H+ [cytosol] + Isolecyl-Seryl-Arginine [cytosol]
   Genes: SLC15A1 or SLC15A2

1590. Transport of LeuAsnAsp, Extracellular
   H+ [extracellular space] + Leucyl-Asparaginyl-Aspartate [extracellular space] <-> H+ [cytosol] + Leucyl-Asparaginyl-Aspartate [cytosol]
   Genes: SLC15A1 or SLC15A2

1591. Transport of LeuAspLys, Extracellular
   H+ [extracellular space] + Leucyl-Aspartyl-Lysine [extracellular space] <-> H+ [cytosol] + Leucyl-Aspartyl-Lysine [cytosol]
   Genes: SLC15A1 or SLC15A2

1592. Transport of LeuPro, Extracellular
   H+ [extracellular space] + Leucyl-Proline [extracellular space] <-> H+ [cytosol] + Leucyl-Proline [cytosol]
   Genes: SLC15A1 or SLC15A2

1593. Transport of GlnHisLys, Extracellular
   Glutaminyl-Histidyl-Lysine [extracellular space] + H+ [extracellular space] <-> Glutaminyl-Histidyl-Lysine [cytosol] + H+ [cytosol]
   Genes: SLC15A1 or SLC15A2

1594. Transport of LeuProArg, Extracellular
   H+ [extracellular space] + Leucyl-Prolyl-Arginine [extracellular space] <-> H+ [cytosol] + Leucyl-Prolyl-Arginine [cytosol]
   Genes: SLC15A1 or SLC15A2

1595. Transport of LeuTrp, Extracellular
   H+ [extracellular space] + Leucyl-Tryptophan [extracellular space] <-> H+ [cytosol] + Leucyl-Tryptophan [cytosol]
   Genes: SLC15A1 or SLC15A2

1596. Transport of LeuTrpArg, Extracellular
   H+ [extracellular space] + Leucyl-Tryptophanyl-Arginine [extracellular space] <-> H+ [cytosol] + Leucyl-Tryptophanyl-Arginine [cytosol]
   Genes: SLC15A1 or SLC15A2

1597. Transport of LeuVal, Extracellular
   H+ [extracellular space] + Leucyl-Valine [extracellular space] <-> H+ [cytosol] + Leucyl-Valine [cytosol]
   Genes: SLC15A1 or SLC15A2

1598. Transport of LysArgLeu, Extracellular
   H+ [extracellular space] + Lysyl-Arginyl-Leucine [extracellular space] <-> H+ [cytosol] + Lysyl-Arginyl-Leucine [cytosol]
   Genes: SLC15A1 or SLC15A2

1599. Transport of SerTrpHis, Extracellular
   H+ [extracellular space] + Seryl-Tryptophanyl-Histidine [extracellular space] <-> H+ [cytosol] + Seryl-Tryptophanyl-Histidine [cytosol]
   Genes: SLC15A1 or SLC15A2

1600. Transport of LysGlnPhe, Extracellular
   H+ [extracellular space] + Lysyl-Glutaminyl-Phenylalanine [extracellular space] <-> H+ [cytosol] + Lysyl-Glutaminyl-Phenylalanine [cytosol]
   Genes: SLC15A1 or SLC15A2

1601. Transport of LysGluGlu, Extracellular
   H+ [extracellular space] + Lysyl-Glutamyl-Glutamate [extracellular space] <-> H+ [cytosol] + Lysyl-Glutamyl-Glutamate [cytosol]
   Genes: SLC15A1 or SLC15A2

1602. Transport of LysLysLys, Extracellular
   H+ [extracellular space] + Lysyl-Lysyl-Lysine [extracellular space] <-> H+ [cytosol] + Lysyl-Lysyl-Lysine [cytosol]
   Genes: SLC15A1 or SLC15A2

1603. Transport of LystyrIle, Extracellular
   H+ [extracellular space] + Lysyl-Tyrosyl-Isoleucine [extracellular space] <-> H+ [cytosol] + Lysyl-Tyrosyl-Isoleucine [cytosol]
   Genes: SLC15A1 or SLC15A2

1604. Transport of ThrHisHis, Extracellular
   H+ [extracellular space] + Threonyl-Histidinyl-Histidine [extracellular space] <-> H+ [cytosol] + Threonyl-Histidinyl-Histidine [cytosol]
   Genes: SLC15A1 or SLC15A2

1605. Transport of ThrIleArg, Extracellular
   H+ [extracellular space] + Threonyl-Isoleucyl-Arginine [extracellular space] <-> H+ [cytosol] + Threonyl-Isoleucyl-Arginine [cytosol]
   Genes: SLC15A1 or SLC15A2

1606. Transport of ThrPheArg, Extracellular
   H+ [extracellular space] + Threonyl-Phenylalanyl-Arginine [extracellular space] <-> H+ [cytosol] + Threonyl-Phenylalanyl-Arginine [cytosol]
   Genes: SLC15A1 or SLC15A2

1607. Transport of LysValPhe, Extracellular
   H+ [extracellular space] + Lysyl-Valyl-Phenylalanine [extracellular space] <-> H+ [cytosol] + Lysyl-Valyl-Phenylalanine [cytosol]
   Genes: SLC15A1 or SLC15A2

1608. Transport of MetArgLeu, Extracellular
   H+ [extracellular space] + Methionyl-Arginyl-Leucine [extracellular space] <-> H+ [cytosol] + Methionyl-Arginyl-Leucine [cytosol]
   Genes: SLC15A1 or SLC15A2

1609. Transport of MetGlntyr, Extracellular
   H+ [extracellular space] + Methionyl-Glutaminyl-Tyrosine [extracellular space] <-> H+ [cytosol] + Methionyl-Glutaminyl-Tyrosine [cytosol]
   Genes: SLC15A1 or SLC15A2

1610. Transport of ThrSerArg, Extracellular
   H+ [extracellular space] + Threonyl-Seryl-Arginine [extracellular space] <-> H+ [cytosol] + Threonyl-Seryl-Arginine [cytosol]
   Genes: SLC15A1 or SLC15A2

1611. Transport of ThrtyrMet, Extracellular
   H+ [extracellular space] + Threonyl-Tyrosyl-Methionine [extracellular space] <-> H+ [cytosol] + Threonyl-Tyrosyl-Methionine [cytosol]
   Genes: SLC15A1 or SLC15A2

1612. Transport of TrpArgAla, Extracellular
   H+ [extracellular space] + Tryptophanyl-Arginyl-Alanine [extracellular space] <-> H+ [cytosol] + Tryptophanyl-Arginyl-Alanine [cytosol]
   Genes: SLC15A1 or SLC15A2

1613. Transport of MetGlyArg, Extracellular
   H+ [extracellular space] + Methionyl-Glycyl-Arginine [extracellular space] <-> H+ [cytosol] + Methionyl-Glycyl-Arginine [cytosol]
   Genes: SLC15A1 or SLC15A2

1614. Transport of TrpAspAsp, Extracellular
   H+ [extracellular space] + Tryptophanyl-Aspartyl-Aspartate [extracellular space] <-> H+ [cytosol] + Tryptophanyl-Aspartyl-Aspartate [cytosol]
   Genes: SLC15A1 or SLC15A2

1615. Transport of TrpGlnGln, Extracellular
   H+ [extracellular space] + Tryptophanyl-Glutaminyl-Glutamine [extracellular space] <-> H+ [cytosol] + Tryptophanyl-Glutaminyl-Glutamine [cytosol]
   Genes: SLC15A1 or SLC15A2

1616. Transport of TrpGluGly, Extracellular
   H+ [extracellular space] + Tryptophanyl-Glutamyl-Glycine [extracellular space] <-> H+ [cytosol] + Tryptophanyl-Glutamyl-Glycine [cytosol]
   Genes: SLC15A1 or SLC15A2

1617. Transport of TrpGluLeu, Extracellular
   H+ [extracellular space] + Tryptophanyl-Glutamyl-Leucine [extracellular space] <-> H+ [cytosol] + Tryptophanyl-Glutamyl-Leucine [cytosol]
   Genes: SLC15A1 or SLC15A2

1618. Transport of TrpGlutyr, Extracellular
   H+ [extracellular space] + Tryptophanyl-Glutamyl-Tyrosine [extracellular space] <-> H+ [cytosol] + Tryptophanyl-Glutamyl-Tyrosine [cytosol]
   Genes: SLC15A1 or SLC15A2

1619. Transport of MetTrpPhe, Extracellular
   H+ [extracellular space] + Methionyl-Tryptophanyl-Phenylalanine [extracellular space] <-> H+ [cytosol] + Methionyl-Tryptophanyl-Phenylalanine [cytosol]
   Genes: SLC15A1 or SLC15A2

1620. Transport of PheAsnMet, Extracellular
   H+ [extracellular space] + Phenylalanyl-Asparaginyl-Methionine [extracellular space] <-> H+ [cytosol] + Phenylalanyl-Asparaginyl-Methionine [cytosol]
   Genes: SLC15A1 or SLC15A2

1621. Transport of PheAsp, Extracellular
   H+ [extracellular space] + Phenylalanyl-Aspartate [extracellular space] <-> H+ [cytosol] + Phenylalanyl-Aspartate [cytosol]
   Genes: SLC15A1 or SLC15A2

1622. Transport of PheLeu, Extracellular
   H+ [extracellular space] + Phenylalanyl-Leucine [extracellular space] <-> H+ [cytosol] + Phenylalanyl-Leucine [cytosol]
   Genes: SLC15A1 or SLC15A2

1623. Transport of PheLeuAsp, Extracellular
   H+ [extracellular space] + Phenylalanyl-Leucyl-Aspartate [extracellular space] <-> H+ [cytosol] + Phenylalanyl-Leucyl-Aspartate [cytosol]
   Genes: SLC15A1 or SLC15A2

1624. Transport of PheLeuHis, Extracellular
   H+ [extracellular space] + Phenylalanyl-Leucyl-Histidine [extracellular space] <-> H+ [cytosol] + Phenylalanyl-Leucyl-Histidine [cytosol]
   Genes: SLC15A1 or SLC15A2

1625. Transport of TrpGlyPhe, Extracellular
   H+ [extracellular space] + Tryptophanyl-Glycyl-Phenylalanine [extracellular space] <-> H+ [cytosol] + Tryptophanyl-Glycyl-Phenylalanine [cytosol]
   Genes: SLC15A1 or SLC15A2

1626. Transport of TrpGlyVal, Extracellular
   H+ [extracellular space] + Tryptophanyl-Glycyl-Valine [extracellular space] <-> H+ [cytosol] + Tryptophanyl-Glycyl-Valine [cytosol]
   Genes: SLC15A1 or SLC15A2

1627. Transport of TrpIleTrp, Extracellular
   H+ [extracellular space] + Tryptophanyl-Isoleucyl-Tryptophan [extracellular space] <-> H+ [cytosol] + Tryptophanyl-Isoleucyl-Tryptophan [cytosol]
   Genes: SLC15A1 or SLC15A2

1628. Transport of PheLysAla, Extracellular
   H+ [extracellular space] + Phenylalanyl-Lysyl-Alanine [extracellular space] <-> H+ [cytosol] + Phenylalanyl-Lysyl-Alanine [cytosol]
   Genes: SLC15A1 or SLC15A2

1629. Transport of PheLysPro, Extracellular
   H+ [extracellular space] + Phenylalanyl-Lysyl-Proline [extracellular space] <-> H+ [cytosol] + Phenylalanyl-Lysyl-Proline [cytosol]
   Genes: SLC15A1 or SLC15A2

1630. Transport of PhePheAsn, Extracellular
   H+ [extracellular space] + Phenylalanyl-Phenylalaninyl-Asparagine [extracellular space] <-> H+ [cytosol] + Phenylalanyl-Phenylalaninyl-Asparagine [cytosol]
   Genes: SLC15A1 or SLC15A2

1631. Transport of PhePheThr, Extracellular
   H+ [extracellular space] + Phenylalanyl-Phenylalaninyl-Threonine [extracellular space] <-> H+ [cytosol] + Phenylalanyl-Phenylalaninyl-Threonine [cytosol]
   Genes: SLC15A1 or SLC15A2

1632. Transport of TrpLeuVal, Extracellular
   H+ [extracellular space] + Tryptophanyl-Leucyl-Valine [extracellular space] <-> H+ [cytosol] + Tryptophanyl-Leucyl-Valine [cytosol]
   Genes: SLC15A1 or SLC15A2

1633. Transport of TrpMetArg, Extracellular
   H+ [extracellular space] + Tryptophanyl-Methionyl-Arginine [extracellular space] <-> H+ [cytosol] + Tryptophanyl-Methionyl-Arginine [cytosol]
   Genes: SLC15A1 or SLC15A2

1634. Transport of TrpPhe, Extracellular
   H+ [extracellular space] + Tryptophanyl-Phenylalanine [extracellular space] <-> H+ [cytosol] + Tryptophanyl-Phenylalanine [cytosol]
   Genes: SLC15A1 or SLC15A2

1635. Transport of TrpProLeu, Extracellular
   H+ [extracellular space] + Tryptophanyl-Prolyl-Leucine [extracellular space] <-> H+ [cytosol] + Tryptophanyl-Prolyl-Leucine [cytosol]
   Genes: SLC15A1 or SLC15A2

1636. Transport of TrpSertyr, Extracellular
   H+ [extracellular space] + Tryptophanyl-Seryl-Tyrosine [extracellular space] <-> H+ [cytosol] + Tryptophanyl-Seryl-Tyrosine [cytosol]
   Genes: SLC15A1 or SLC15A2

1637. Transport of PheThrLys, Extracellular
   H+ [extracellular space] + Phenylalanyl-Threonyl-Lysine [extracellular space] <-> H+ [cytosol] + Phenylalanyl-Threonyl-Lysine [cytosol]
   Genes: SLC15A1 or SLC15A2

1638. Transport of PhetyrGln, Extracellular
   H+ [extracellular space] + Phenylalanyl-Tyrosinyl-Glutamine [extracellular space] <-> H+ [cytosol] + Phenylalanyl-Tyrosinyl-Glutamine [cytosol]
   Genes: SLC15A1 or SLC15A2

1639. Transport of ProArgAsp, Extracellular
   H+ [extracellular space] + Prolyl-Arginyl-Aspartate [extracellular space] <-> H+ [cytosol] + Prolyl-Arginyl-Aspartate [cytosol]
   Genes: SLC15A1 or SLC15A2

1640. Transport of ProAsnCys, Extracellular
   H+ [extracellular space] + Prolyl-Asparaginyl-Cysteine [extracellular space] <-> H+ [cytosol] + Prolyl-Asparaginyl-Cysteine [cytosol]
   Genes: SLC15A1 or SLC15A2

1641. Transport of TrpThrIle, Extracellular
   H+ [extracellular space] + Tryptophanyl-Threonyl-Isoleucine [extracellular space] <-> H+ [cytosol] + Tryptophanyl-Threonyl-Isoleucine [cytosol]
   Genes: SLC15A1 or SLC15A2

1642. Transport of TrpThrtyr, Extracellular
   H+ [extracellular space] + Tryptophanyl-Threonyl-Tyrosine [extracellular space] <-> H+ [cytosol] + Tryptophanyl-Threonyl-Tyrosine [cytosol]
   Genes: SLC15A1 or SLC15A2

1643. Transport of TrptyrGln, Extracellular
   H+ [extracellular space] + Tryptophanyl-Tyrosyl-Glutamine [extracellular space] <-> H+ [cytosol] + Tryptophanyl-Tyrosyl-Glutamine [cytosol]
   Genes: SLC15A1 or SLC15A2

1644. Transport of ProGlnPro, Extracellular
   H+ [extracellular space] + Prolyl-Glutaminyl-Proline [extracellular space] <-> H+ [cytosol] + Prolyl-Glutaminyl-Proline [cytosol]
   Genes: SLC15A1 or SLC15A2

1645. Transport of ProHis, Extracellular
   H+ [extracellular space] + Prolyl-Histidine [extracellular space] <-> H+ [cytosol] + Prolyl-Histidine [cytosol]
   Genes: SLC15A1 or SLC15A2

1646. Transport of ProHistyr, Extracellular
   H+ [extracellular space] + Prolyl-Histidyl-Tyrosine [extracellular space] <-> H+ [cytosol] + Prolyl-Histidyl-Tyrosine [cytosol]
   Genes: SLC15A1 or SLC15A2

1647. Transport of ProLeuArg, Extracellular
   H+ [extracellular space] + Prolyl-Leucyl-Arginine [extracellular space] <-> H+ [cytosol] + Prolyl-Leucyl-Arginine [cytosol]
   Genes: SLC15A1 or SLC15A2

1648. Transport of ProLysPro, Extracellular
   H+ [extracellular space] + Prolyl-Lysyl-Proline [extracellular space] <-> H+ [cytosol] + Prolyl-Lysyl-Proline [cytosol]
   Genes: SLC15A1 or SLC15A2

1649. Transport of TrpValAsp, Extracellular
   H+ [extracellular space] + Tryptophanyl-Valyl-Aspartate [extracellular space] <-> H+ [cytosol] + Tryptophanyl-Valyl-Aspartate [cytosol]
   Genes: SLC15A1 or SLC15A2

1650. Transport of TyrAla, Extracellular
   H+ [extracellular space] + Tyrosyl-Alanine [extracellular space] <-> H+ [cytosol] + Tyrosyl-Alanine [cytosol]
   Genes: SLC15A1 or SLC15A2

1651. Transport of TyrAspArg, Extracellular
   H+ [extracellular space] + Tyrosyl-Aspartyl-Arginine [extracellular space] <-> H+ [cytosol] + Tyrosyl-Aspartyl-Arginine [cytosol]
   Genes: SLC15A1 or SLC15A2

1652. Transport of TyrGlu, Extracellular
   H+ [extracellular space] + Tyrosyl-Glutamate [extracellular space] <-> H+ [cytosol] + Tyrosyl-Glutamate [cytosol]
   Genes: SLC15A1 or SLC15A2

1653. Transport of TyrLeuArg, Extracellular
   H+ [extracellular space] + Tyrosyl-Leucyl-Arginine [extracellular space] <-> H+ [cytosol] + Tyrosyl-Leucyl-Arginine [cytosol]
   Genes: SLC15A1 or SLC15A2

1654. Transport of TyrPhetyr, Extracellular
   H+ [extracellular space] + Tyrosyl-Phenylalanyl-Tyrosine [extracellular space] <-> H+ [cytosol] + Tyrosyl-Phenylalanyl-Tyrosine [cytosol]
   Genes: SLC15A1 or SLC15A2

1655. Transport of ProProPro, Extracellular
   H+ [extracellular space] + Prolyl-Prolyl-Proline [extracellular space] <-> H+ [cytosol] + Prolyl-Prolyl-Proline [cytosol]
   Genes: SLC15A1 or SLC15A2

1656. Transport of ProTrpThr, Extracellular
   H+ [extracellular space] + Prolyl-Tryptophanyl-Threonine [extracellular space] <-> H+ [cytosol] + Prolyl-Tryptophanyl-Threonine [cytosol]
   Genes: SLC15A1 or SLC15A2

1657. Transport of SerArgTrp, Extracellular
   H+ [extracellular space] + Seryl-Arginyl-Tryptophan [extracellular space] <-> H+ [cytosol] + Seryl-Arginyl-Tryptophan [cytosol]
   Genes: SLC15A1 or SLC15A2

1658. Transport of TyrValMet, Extracellular
   H+ [extracellular space] + Tyrosyl-Valyl-Methionine [extracellular space] <-> H+ [cytosol] + Tyrosyl-Valyl-Methionine [cytosol]
   Genes: SLC15A1 or SLC15A2

1659. Transport of SerLysHis, Extracellular
   H+ [extracellular space] + Seryl-Lysyl-Histidine [extracellular space] <-> H+ [cytosol] + Seryl-Lysyl-Histidine [cytosol]
   Genes: SLC15A1 or SLC15A2

1660. Transport of ValArgGly, Extracellular
   H+ [extracellular space] + Valyl-Arginyl-Glycine [extracellular space] <-> H+ [cytosol] + Valyl-Arginyl-Glycine [cytosol]
   Genes: SLC15A1 or SLC15A2

1661. Transport of ValHisAsn, Extracellular
   H+ [extracellular space] + Valyl-Histidyl-Asparagine [extracellular space] <-> H+ [cytosol] + Valyl-Histidyl-Asparagine [cytosol]
   Genes: SLC15A1 or SLC15A2

1662. Transport of ValLystyr, Extracellular
   H+ [extracellular space] + Valyl-Lysyl-Tyrosine [extracellular space] <-> H+ [cytosol] + Valyl-Lysyl-Tyrosine [cytosol]
   Genes: SLC15A1 or SLC15A2

1663. Transport of ValProTrp, Extracellular
   H+ [extracellular space] + Valyl-Prolyl-Tryptophan [extracellular space] <-> H+ [cytosol] + Valyl-Prolyl-Tryptophan [cytosol]
   Genes: SLC15A1 or SLC15A2

1664. Transport of ValTrpPhe, Extracellular
   H+ [extracellular space] + Valyl-Tryptophanyl-Phenylalanine [extracellular space] <-> H+ [cytosol] + Valyl-Tryptophanyl-Phenylalanine [cytosol]
   Genes: SLC15A1 or SLC15A2

1665. Transport of ValVal, Extracellular
   H+ [extracellular space] + Valyl-Valine [extracellular space] <-> H+ [cytosol] + Valyl-Valine [cytosol]
   Genes: SLC15A1 or SLC15A2

1666. Transport of Cholesteryl Docosahexanoate, Cholesterol-Ester (22:6, Delta 4, 7, 10, 13, 16, 19)
   Cholesteryl Docosahexanoate, Cholesterol-Ester (22:6, Delta 4,7,10,13,16,19) [extracellular space] <-> Cholesteryl Docosahexanoate, Cholesterol-Ester (22:6, Delta 4,7,10,13,16,19) [cytosol]

1667. Transport of Lysopc A C28:1 (Delta 5)
   Lysopc A C28:1 (Delta 5) [extracellular space] <-> Lysopc A C28:1 (Delta 5) [cytosol]

1668. Transport of Hexanoate (N-C6:0), Extracellular
   Hexanoate (n-C6:0) [cytosol] <-> Hexanoate (n-C6:0) [extracellular space]

1669. Ce2512Te
   13Z)-13-docosenoic acid [cytosol] <-> 13Z)-13-docosenoic acid [extracellular space]

1670. Transport of 1-Gamma-Linolenoyl-Cholesterol, Cholesterol-Ester (18:2, Delta 9, 12)
   1-Linoleoyl-Cholesterol, Cholesterol-Ester (18:2, Delta 9, 12) [extracellular space] <-> 1-Linoleoyl-Cholesterol, Cholesterol-Ester (18:2, Delta 9, 12) [cytosol]

1671. Transport of 1-Timnodnoyl-Cholesterol, Cholesterol-Ester (20:5, Delta 5, 8, 11, 14, 17)
   1-Timnodnoyl-Cholesterol, Cholesterol-Ester (20:5, Delta 5,8,11,14,17) [extracellular space] <-> 1-Timnodnoyl-Cholesterol, Cholesterol-Ester (20:5, Delta 5,8,11,14,17) [cytosol]

1672. Core5 (Mucin O-Glycan) Export
   Core5 g [golgi apparatus] -> Core5 g [extracellular space]

1673. HMR 9660
   Core5 g [cytosol] <-> Core5 g [extracellular space]

1674. Core8 (Mucin O-Glycan) Export
   Core8 g [golgi apparatus] -> Core8 g [extracellular space]

1675. HMR 9662
   Core8 g [cytosol] <-> Core8 g [extracellular space]

1676. Menaquinone Secretion/ Uptake (Menaquinone 7)
   Menaquinone 7 [cytosol] <-> Menaquinone 7 [extracellular space]

1677. Menaquinone Secretion/ Uptake (Menaquinone 9)
   Menaquinone-9 [cytosol] <-> Menaquinone-9 [extracellular space]

1678. Stn Antigen (Mucin O-Glycan) Export
   STn antigen g [golgi apparatus] -> STn antigen g [extracellular space]

1679. HMR 7184
   STn antigen g [cytosol] <-> STn antigen g [extracellular space]

1680. Ethanolamine transport via diffusion  extracellular
   Ethanolamine [extracellular space] <-> Ethanolamine [cytosol]

1681. Lipoamide Transport
   H+ [extracellular space] + Lipoamide [extracellular space] <-> H+ [cytosol] + Lipoamide [cytosol]

1682. Homocysteine transport (extracellular)
   L-Homocysteine [extracellular space] <-> L-Homocysteine [cytosol]

1683. Transport of O-Methylhippurate, Extracellular
   O-methylhippurate [cytosol] <-> O-methylhippurate [extracellular space]

1684. Transport of Glycylleucine by the apical PEPT1 amino acid transporters across the brush border cells of the enterocytes of the intestine and renal cells
   Glycylleucine [extracellular space] + H+ [extracellular space] -> Glycylleucine [cytosol] + H+ [cytosol]
   Genes: SLC15A1

1685. H2O transport via diffusion
   H2O [extracellular space] <-> H2O [cytosol]
   Genes: AQP1 or AQP4 or MIP or AQP2 or AQP5 or AQP8

1686. Transport of Phosphorylase-Limit Dextrin
   Phosphorylase-limit dextrin (glycogenin-1,6{4[1,4-Glc], 4[1,4-Glc]}) [cytosol] <-> Phosphorylase-limit dextrin (glycogenin-1,6{4[1,4-Glc], 4[1,4-Glc]}) [extracellular space]

1687. O2 transport  diffusion
   O2 [extracellular space] <-> O2 [cytosol]

1688. Transport of 3Alpha, 7Alpha-Dihydroxy-5Beta-Cholestanate, Active Transport
   ATP [cytosol] + 3alpha,7alpha-Dihydroxy-5beta-cholestanate [cytosol] + H2O [cytosol] -> ADP [cytosol] + 3alpha,7alpha-Dihydroxy-5beta-cholestanate [extracellular space] + H+ [cytosol] + Phosphate [cytosol]
   Genes: ABCB11 or ABCC3 or ABCC11

1689. Transport of 3Alpha, 7Alpha-Dihydroxy-5Beta-Cholestanate, Sodium Symport
   3alpha,7alpha-Dihydroxy-5beta-cholestanate [cytosol] + Sodium [cytosol] <-> 3alpha,7alpha-Dihydroxy-5beta-cholestanate [extracellular space] + Sodium [extracellular space]
   Genes: SLC10A1

1690. Phosphate reversible transport via symport
   H+ [extracellular space] + Phosphate [extracellular space] <-> H+ [cytosol] + Phosphate [cytosol]

1691. Transport of 3Alpha, 7Alpha, 12Alpha-Trihydroxy-5Beta-Cholestanoate, Active Transport
   ATP [cytosol] + H2O [cytosol] + 3alpha,7alpha,12alpha-Trihydroxy-5beta-cholestanoate [cytosol] -> ADP [cytosol] + H+ [cytosol] + Phosphate [cytosol] + 3alpha,7alpha,12alpha-Trihydroxy-5beta-cholestanoate [extracellular space]
   Genes: ABCB11 or ABCC3 or ABCC11

1692. Transport of 3Alpha, 7Alpha, 12Alpha-Trihydroxy-5Beta-Cholestanoate, Sodium Symport
   Sodium [cytosol] + 3alpha,7alpha,12alpha-Trihydroxy-5beta-cholestanoate [cytosol] <-> Sodium [extracellular space] + 3alpha,7alpha,12alpha-Trihydroxy-5beta-cholestanoate [extracellular space]
   Genes: SLC10A1

1693. Ammonia reversible transport
   Ammonium [extracellular space] <-> Ammonium [cytosol]

1694. Transport of 7Alpha-Hydroxycholest-4-En-3-One, Active Transport
   ATP [cytosol] + H2O [cytosol] + 7alpha-Hydroxycholest-4-en-3-one [cytosol] -> ADP [cytosol] + H+ [cytosol] + Phosphate [cytosol] + 7alpha-Hydroxycholest-4-en-3-one [extracellular space]
   Genes: ABCB11 or ABCC3 or ABCC11

1695. Transport of 7Alpha-Hydroxycholest-4-En-3-One, Sodium Symport
   Sodium [cytosol] + 7alpha-Hydroxycholest-4-en-3-one [cytosol] <-> Sodium [extracellular space] + 7alpha-Hydroxycholest-4-en-3-one [extracellular space]
   Genes: SLC10A1

1696. Transport of 7-Ketolithocholate, Active Transport
   7-Ketolithocholate [cytosol] + ATP [cytosol] + H2O [cytosol] -> 7-Ketolithocholate [extracellular space] + ADP [cytosol] + H+ [cytosol] + Phosphate [cytosol]
   Genes: ABCB11 or ABCC3 or ABCC11